A KEGG ortholog group

Reactions catalysed:
  ATP + ADP <=> ADP + ATP (R00124)
  ATP + AMP <=> 2 ADP (R00127)
  ATP + UDP <=> ADP + UTP (R00156)
  ATP + GDP <=> ADP + GTP (R00330)
  ATP + NDP <=> ADP + Nucleoside triphosphate (R00331)
  ATP + CDP <=> ADP + CTP (R00570)
  ATP + IDP <=> ADP + ITP (R00722)
  ATP + dADP <=> ADP + dATP (R01137)
  ATP + dAMP <=> ADP + dADP (R01547)
  ATP + dGDP <=> ADP + dGTP (R01857)
  ATP + dTDP <=> ADP + dTTP (R02093)
  ATP + dCDP <=> ADP + dCTP (R02326)
  ATP + dUDP <=> ADP + dUTP (R02331)
  ATP + dIDP <=> ADP + dITP (R03530)

Pathways:
  Purine metabolism (map00230)
  Pyrimidine metabolism (map00240)
  Metabolic pathways (map01100)
  Biosynthesis of secondary metabolites (map01110)
  Nucleotide metabolism (map01232)
  Biosynthesis of cofactors (map01240)

Modules:
  Adenine ribonucleotide biosynthesis, IMP => ADP,ATP (M00049)
  Guanine ribonucleotide biosynthesis, IMP => GDP,GTP (M00050)
  Pyrimidine ribonucleotide biosynthesis, UMP => UDP/UTP,CDP/CTP (M00052)
  Deoxyribonucleotide biosynthesis, ADP/GDP/CDP/UDP => dATP/dGTP/dCTP/dUTP (M00053)
  Pyrimidine deoxyribonucleotide biosynthesis, UDP => dTTP (M00938)

Diseases:
  Spermatogenic failure (H01282)

Functional classification:
  Enzymes > 2. Transferases > 2.7  Transferring phosphorus-containing groups > 2.7.4  Phosphotransferases with a phosphate group as acceptor > 2.7.4.3  adenylate kinase
  Enzymes > 2. Transferases > 2.7  Transferring phosphorus-containing groups > 2.7.4  Phosphotransferases with a phosphate group as acceptor > 2.7.4.6  nucleoside-diphosphate kinase

This ortholog is adenylate/nucleoside-diphosphate kinase.
KEGG ortholog K18533
Symbol: AK9
EC: 2.7.4.3, 2.7.4.6

Genes in model organisms:
  Homo sapiens (human): AK9
  Mus musculus (house mouse): Ak9
  Rattus norvegicus (rat): Ak9
  Danio rerio (zebrafish): ak9

Cross-references:
  GO: 0004017 0004550

References:
  Amiri M et al. The human adenylate kinase 9 is a nucleoside mono- and diphosphate kinase. Int J Biochem Cell Biol 45:925-31 (2013) doi:10.1016/j.biocel.2013.02.004
